Hypoxia and the extracellular matrix: drivers of tumour metastasis
Hypoxia and the extracellular matrix: drivers of tumour metastasis. Daniele M. Gilkes, et al. Nat Rev Cancer. ;14(6):430-439. PMC4283800, Figure 1

The biosynthesis of type I collagen and other fibrillar collagens can be divided into intracellular (parts a–c) and extracellular (parts d–f) steps. The first intracellular step involves the synthesis of procollagen polypeptides from any of 42 distinct collagen gene transcripts (part a). Procollagens are post-translationally modified within the cisternae of the endoplasmic reticulum (ER) by prolyl 4-hydroxylase α-subunit isoform 1 (P4HA1), P4HA2 and P4HA3 and by procollagen-lysine 2-oxyglutarate 5-dioxygenase 1 (PLOD1), PLOD2 and PLOD3 lysyl hydroxylase enzymes (part b). Hydrolysine residues can be further modified to galactosyl hydroxylysine and to glucosylgalactosyl hydroxylysine by collagen galactosyltransferase and glucosyltransferase, respectively. The carboxyl termini of three properly hydroxylated procollagen molecules will associate and spontaneously propagate a procollagen triple helix from the carboxyl terminus to the amino terminus. The triple helical procollagen will be transported from the ER to the extracellular space via the Golgi (part c). Two metalloproteinases, a procollagen N-terminal proteinase and a procollagen C-terminal proteinase, cleave the non-helical termini (part d) and the mature collagen proteins spontaneously aggregate to form a collagen fibril (part e). The final step, collagen fibre formation, is initiated by collagen crosslinking, which is catalysed by lysyl oxidase (LOX) family members and occurs via the lysine aldehyde- or hydroxylysine aldehyde-initiated pathway (part f). The number and the proportion of the various crosslinks are tissue specific and are regulated by the steric relationship between localized collagen molecules, the type of collagens co-polymerized and the glycosylation and the hydroxylation of the participating amino acid residues. For example, lysine aldehyde-initiated crosslinks are found in soft connective tissue, in contrast to hydroxylysine aldehyde-initiated crosslinks, which are found in stiff connective tissues. Many non-fibrillar collagens retain a non-collagenous N- or C-terminal, which prevents the spontaneous formation of collagen fibrils, and in these collagens cysteine crosslinks might be the only source of covalent intermolecular bonds. Enzymes highlighted in red are induced under hypoxic conditions. LOXL, LOX-like protein.

Possible Homo sapiens genes, matched automatically to the figure's text: PLOD1, P4HA1, PLOD2, P4HA2, PLOD3, P4HA3, LOX, LOXL1, LOXL2, LOXL3, LOXL4
